MNXR188061: sulfide dehydrogenase

Reaction: hydrogen sulfide + NADP(+) = NADPH
Not balanced or not checked.
Compounds:
- hydrogen sulfide (MNXM1366460; chebi:29919), HS, charge -1, SMILES [H][S-]
- NADP(+) (MNXM5; chebi:58349), C21H25N7O17P3, charge -3, SMILES NC(=O)C1=CC=C[N+]([C@@H]2O[C@H](COP(=O)([O-])OP(=O)([O-])OC[C@H]3O[C@@H](N4C=NC5=C4N=CN=C5N)[C@H](OP(=O)([O-])[O-])[C@@H]3O)[C@@H](O)[C@H]2O)=C1
- NADPH (MNXM738702; chebi:57783), C21H26N7O17P3, charge -4, SMILES NC(=O)C1=CN([C@@H]2O[C@H](COP(=O)([O-])OP(=O)([O-])OC[C@H]3O[C@@H](N4C=NC5=C4N=CN=C5N)[C@H](OP(=O)([O-])[O-])[C@@H]3O)[C@@H](O)[C@H]2O)C=CC1
EC numbers: 1.8.1.19 (sulfide dehydrogenase)

The same reaction in each source database:
- ModelSEED rxn48546: NADP + H2S = NADPH + H+
